# RhaR - Mycobacteriaceae

Organism: Mycobacteriaceae
Source: RegPrecise 3
Regulator type: Transcription factor
Regulation mode: repressor
Genomes: Mycobacterium sp. JLS (6 genes); Mycobacterium smegmatis str. MC2 155 (6 genes)
Most common sites: GTATTGAAACGTTTCAACCC, GAATTGAAACGTTTCAATAC

Regulated gene orthologs, most conserved first:
- rhaM (L-rhamnose mutarotase): 2 of 2 genomes (Mjls_4774, MSMEG_0587)
- rhaEW (Predicted rhamnulose-1-phosphate aldolase (EC 4.1.2.19) / Predicted lactaldehyde dehydrogenase (EC 1.2.1.22)): 2 of 2 genomes (Mjls_4771, MSMEG_0590)
- rhaI (Predicted L-rhamnose isomerase RhaI (EC 5.3.1.14)): 1 of 2 genomes (MSMEG_0589)
- rhaB (Rhamnulokinase (EC 2.7.1.5)): 1 of 2 genomes (MSMEG_0591)

Biological process: Rhamnose utilization
Effector: Rhamnose
Regulator family: LacI
